One subsystem of hp26695 (BioModels MODEL2404260001), a genome-scale metabolic model of an unnamed organism: 2 reactions and 2 genes.
The model assigns no subsystems; reactions are grouped by the KEGG pathway of their KEGG reaction, so a group may be only a fragment of its pathway.

1. Prephenate dehydrogenase, EC 1.3.1.12
   NAD+ + Prephenate -> 3-(4-Hydroxyphenyl)pyruvate + CO2 + NADH  (cytosol)
   Genes: HP1380

2. Tyrosine transaminase, EC 2.6.1.1, 2.6.1.5, 2.6.1.57, 2.6.1.9
   2-Oxoglutarate + L-Tyrosine <-> 3-(4-Hydroxyphenyl)pyruvate + L-Glutamate  (cytosol)
   Genes: HP0672

Genes: HP1380, HP0672

Subsystem: Novobiocin biosynthesis